# UTP--glucose-1-phosphate uridylyltransferase
KEGG ortholog K00963
Symbol: UGP2, galU, galF
EC: 2.7.7.9

[Reactions catalysed]
- UTP + D-Glucose 1-phosphate <=> Diphosphate + UDP-glucose (R00289)

[Pathways]
- Pentose and glucuronate interconversions (map00040)
- Galactose metabolism (map00052)
- Starch and sucrose metabolism (map00500)
- Amino sugar and nucleotide sugar metabolism (map00520)
- O-Antigen nucleotide sugar biosynthesis (map00541)
- Metabolic pathways (map01100)
- Biosynthesis of secondary metabolites (map01110)
- Microbial metabolism in diverse environments (map01120)
- Biosynthesis of cofactors (map01240)
- Biosynthesis of nucleotide sugars (map01250)

[Modules]
- Ascorbate biosynthesis, animals, glucose-1P => ascorbate (M00129)
- UDP-Glc biosynthesis, Glc => UDP-Glc (M00549)
- Glycogen biosynthesis, glucose-1P => glycogen/starch (M00854)

[Diseases]
- Early infantile epileptic encephalopathy (H00606)

[Functional classification]
- Enzymes > 2. Transferases > 2.7  Transferring phosphorus-containing groups > 2.7.7  Nucleotidyltransferases > 2.7.7.9  UTP---glucose-1-phosphate uridylyltransferase

[Genes in model organisms]
- Homo sapiens (human): UGP2
- Mus musculus (house mouse): Ugp2
- Drosophila melanogaster (fruit fly): UGP
- Caenorhabditis elegans (nematode): rml-1
- Saccharomyces cerevisiae (budding yeast): YHL012W, UGP1
- Arabidopsis thaliana (thale cress): UGP1, UGP2
- Escherichia coli K-12 MG1655: galU, galF
- Bacillus subtilis subsp. subtilis 168: yngB, ytdA, gtaB
- Rattus norvegicus (rat): Ugp2
- Danio rerio (zebrafish): ugp2b, ugp2a
- Schizosaccharomyces pombe (fission yeast): fyu1, ugp1
- Oryza sativa japonica (Japanese rice): 4326201, 4328091, 4347800
- Mycobacterium tuberculosis H37Rv: galU
- Pseudomonas aeruginosa PAO1: galU

[Cross-references]
- COG: COG1210
- GO: 0003983

[References]
- Daran JM et al. Genetic and biochemical characterization of the UGP1 gene encoding the UDP-glucose pyrophosphorylase from Saccharomyces cerevisiae. Eur J Biochem 233:520-30 (1995) PMID:7588797
